Gene cluster studied by experiment.
Organism: Enterococcus faecalis
Genome: NZ_CAWH010000143.1, 18754-27639
Loci: mmgt-gmdH-mmdH-mdxE-mdxF-mdxG
Evidence: microarray, gas chromatography and mass spectrometry, gene deletion mutant and growth assay, complementation study
PMID: 28455338+32680872

Genes in order:

AAW04_RS10340, 1660-3285 (-): CAZyme, GH13_31
AAW04_RS10345, 3313-5079 (-): CAZyme, CBM34 + GH13_20
AAW04_RS15140, 5080-5187 (-): hypothetical protein
AAW04_RS10350, 5340-6590 (+): transporter, TC 3.A.1.1.27
AAW04_RS10355, 6676-8019 (+): transporter, TC 3.A.1.1.27
AAW04_RS10360, 8023-8886 (+): transporter, TC 3.A.1.1.27

Name of this entry: starch degradation locus of Enterococcus faecalis (PUL0327).